Coenzyme F420 biosynthesis in Mycobacterium avium (strain 104)

Class: Cofactor biosynthesis

Member: Phosphoenolpyruvate transferase, gene fbiA (MAV_4224), UniProt A0QKC7, EC 2.7.8.28
  enolpyruvoyl-2-diphospho-5'-guanosine + 7,8-didemethyl-8-hydroxy-5-deazariboflavin = dehydro coenzyme F420-0 + GMP + H(+) [RHEA:27510]
  Cofactors: Mg(2+)
  Function: Catalyzes the transfer of the phosphoenolpyruvate moiety from enoylpyruvoyl-2-diphospho-5'-guanosine (EPPG) to 7,8-didemethyl-8-hydroxy-5-deazariboflavin (FO) with the formation of dehydro coenzyme F420-0 and GMP.
  Evidence for the pathway: by sequence model
Member: Bifunctional F420 biosynthesis protein FbiB, gene fbiB (MAV_4225), UniProt A0QKC8, EC 6.3.2.31, 6.3.2.34, 1.3.8.17
  oxidized coenzyme F420-0 + GTP + L-glutamate = oxidized coenzyme F420-1 + GDP + phosphate + H(+) [RHEA:30555]
  oxidized coenzyme F420-1 + GTP + L-glutamate = oxidized coenzyme F420-2 + GDP + phosphate + H(+) [RHEA:30523]
  oxidized coenzyme F420-(gamma-L-Glu)(n) + GTP + L-glutamate = oxidized coenzyme F420-(gamma-L-Glu)(n+1) + GDP + phosphate + H(+) [RHEA:51236]
  oxidized coenzyme F420-0 + FMN + H(+) = dehydro coenzyme F420-0 + FMNH2 [RHEA:60360]
  Cofactors: Mg(2+), Mn(2+), K(+)
  Evidence for the pathway: by sequence model
